Causal activity model. Organism: Homo sapiens.

1. hormone activity, enabled by GCG [direct assay: PMID 26445112, PMID 2670487]
   input: GLP1R [PMID 17395766]
   occurs in: extracellular region [PMID 26445112]
   part of: adenylate cyclase-activating G protein-coupled receptor signaling pathway (part of negative regulation of gastric emptying) [PMID 17395766]
   directly positively regulates (+) step 2 (GLP1R glucagon-like peptide 1 receptor activity) [direct assay: PMID 17395766]

2. glucagon-like peptide 1 receptor activity, enabled by GLP1R [direct assay: PMID 17395766]
   occurs in: plasma membrane [PMID 17395766]
   part of: adenylate cyclase-activating G protein-coupled receptor signaling pathway (part of negative regulation of gastric emptying) [PMID 17395766]

Gene products: GCG, GLP1R

Model: Negative regulation of gastric emptying by OXM (Human)
Curated with GO AI HUB. Human oxyntomodulin (GCG) - GLP1R - adenylate cyclase signaling in negative regulation of gastric emptying.